MNXR174089: UDP-glucose-diacylglycerol glucosyltransferase

Reaction: UDP (MNXM1102128) + H(+) (MNXM1) + CPD-168 (MNXM507023) = DIACYLGLYCEROL (MNXM1108365) + UDP-alpha-D-glucose (MNXM1364019)
Mass and charge balanced.
Compounds:
- UDP (MNXM1102128; chebi:58223), C9H11N2O12P2, charge -3, SMILES O=C1C=CN([C@@H]2O[C@H](COP(=O)([O-])OP(=O)([O-])[O-])[C@@H](O)[C@H]2O)C(=O)N1
- H(+) (MNXM1; mnx:PROTON), H, charge 1, SMILES [H+]
- CPD-168 (MNXM507023; seedM:cpd24352), C11H16O10*2, charge 0, SMILES [*]C(=O)OC[C@H](CO[C@@H]1O[C@H](CO)[C@@H](O)[C@H](O)[C@H]1O)OC([*])=O
- DIACYLGLYCEROL (MNXM1108365; seedM:cpd26855), C5H6O5*2, charge 0, SMILES [*]C(=O)OCC(CO)OC([*])=O
- UDP-alpha-D-glucose (MNXM1364019; chebi:58885), C15H22N2O17P2, charge -2, SMILES O=C1C=CN([C@@H]2O[C@H](COP(=O)([O-])OP(=O)([O-])O[C@H]3O[C@H](CO)[C@@H](O)[C@H](O)[C@H]3O)[C@@H](O)[C@H]2O)C(=O)N1
EC numbers: 2.4.1.157 (Transferred entry: 2.4.1.336 and 2.4.1.337)

The same reaction in each source database:
- ModelSEED rxn17534 (UDP-glucose-diacylglycerol glucosyltransferase; 1,2-diacylglycerol 3-glucosyltransferase; 2.4.1.157-RXN.c; UDP-glucose:1,2-diacyl-sn-glycerol 3-D-glucosyltransferase; UDP-glucose:1,2-diacylglycerol 3-D-glucosyltransferase; UDP-glucose:1,2-diacylglycerol glucosyltransferase; UDP-glucose:diacylglycerol glucosyltransferase; uridine diphosphoglucose-diacylglycerol glucosyltransferase): DIACYLGLYCEROL + UDP-GLUCOSE = UDP + CPD-168
